A biochemical reaction

[Equation]
1,2-Diacyl-sn-glycerol + Cholesterol <=> 1-Acylglycerol + Cholesterol ester

[Compounds]
  Cholesterol (C00187, C27H46O)
  1,2-Diacyl-sn-glycerol (C00641, C5H6O5R2)
  1-Acylglycerol (C01885, C4H7O4R)
  Cholesterol ester (C02530, C28H45O2R)

[Substrate-product pairs]
  1,2-Diacyl-sn-glycerol / 1-Acylglycerol (RC00037)
  Cholesterol / Cholesterol ester (RC00055)

[Pathways]
  Steroid biosynthesis (map00100)

The reaction described above: 1,2-diacyl-sn-glycerol:sterol O-acyltransferase
KEGG reaction R02692

[Enzymes]
  diacylglycerol---sterol O-acyltransferase (EC 2.3.1.73)

[Cross-references]
  RHEA: 34090
